RHEA:48900: 3,8-divinyl protochlorophyllide a 8-vinyl-reductase (ferredoxin)

Enzyme classification: EC 1.3.7.13, 3,8-divinyl protochlorophyllide a 8-vinyl-reductase (ferredoxin)
Equation: chlorophyllide a + 2 oxidized [2Fe-2S]-[ferredoxin] = 3,8-divinyl chlorophyllide a + 2 reduced [2Fe-2S]-[ferredoxin] + 2 H(+)
Left side:
- chlorophyllide a [chlorophyllide a(2−)]: CHEBI:83348; formula C35H32MgN4O5, charge -2; SMILES C=Cc1c(C)c2n3c1=CC1=[N+]4C(=Cc5c(C)c6c7n5[Mg-2]34[N+]3=C(C=2)[C@@H](C)[C@H](CCC(=O)[O-])C3=C7[C-](C(=O)OC)C6=O)C(CC)=C1C
- 2 x oxidized [2Fe-2S]-[ferredoxin]: GENERIC:10000; reactive part [2Fe-2S](2+) (CHEBI:33737)
Right side:
- 3,8-divinyl chlorophyllide a [divinyl chlorophyllide a(2−)]: CHEBI:83349; formula C35H30MgN4O5, charge -2; SMILES C=CC1=C(C)C2=[N+]3C1=Cc1c(C)c4c5n1[Mg-2]31n3c(c(C)c(C=C)c3=C2)=CC2=[N+]1C(=C5[C-](C(=O)OC)C4=O)[C@@H](CCC(=O)[O-])[C@@H]2C
- 2 x reduced [2Fe-2S]-[ferredoxin]: GENERIC:10001; reactive part [2Fe-2S](1+) (CHEBI:33738)
- 2 x H(+) [hydron]: CHEBI:15378; formula H, charge 1; SMILES [H+]
Reaction SMILES (left to right): C=CC1=C(C)/C2=C/C3=[N+]4C(=C5C6=C(C(=O)[C-]5C(=O)OC)/C(C)=C5/C=C7/C(CC)=C(C)C8=[N+]7[Mg-2]4(N65)N2/C1=C\8)[C@@H](CCC(=O)[O-])[C@@H]3C.S1[Fe+]S[Fe+]1.S1[Fe+]S[Fe+]1>>C=CC1=C(C)/C2=C/C3=[N+]4C(=C5C6=C(C(=O)[C-]5C(=O)OC)/C(C)=C5/C=C7/C(C=C)=C(C)C8=[N+]7[Mg-2]4(N65)N2/C1=C\8)[C@@H](CCC(=O)[O-])[C@@H]3C.S1[Fe]S[Fe+]1.S1[Fe]S[Fe+]1.[H+].[H+]
Status: approved, chemically balanced.
Cross-references: MetaCyc RXN-17491

Literature: PMID:17148453, PMID:24399236, PMID:24151992
